EC 2.3.1.48: histone acetyltransferase (BRENDA) (part 4 of 26)

Natural substrates and products (continued):
- acetyl-CoA + histone -> CoA + acetylhistone (the acetyl groups function as signals for interaction of histones with other regulatory proteins, chromatin remodeling); Homo sapiens, Saccharomyces cerevisiae, Tetrahymena sp., Homo sapiens GCN5 [Berger 1999, Lau 2000]
- acetyl-CoA + histone -> CoA + acetylhistone (the bifunctional enzyme NCOAT, nuclear cytoplasmic O-GlcNacase and acetyltransferase, may be regulated to reduce the state of glycosylation of transcriptional activators while increasing the acetylation of histones to allow for concerted activation of eukaryotic gene transcription); Mus musculus [Toleman 2004]
- acetyl-CoA + histone <=> CoA + acetylhistone; Tetrahymena thermophila [Hasan 2002]
- acetyl-CoA + histone <=> CoA + acetylhistone (histone H3 is the preferred substrate); Drosophila melanogaster, Mus musculus, Homo sapiens, Saccharomyces cerevisiae, Arabidopsis thaliana, Homo sapiens GCN5 [Hasan 2002]
- acetyl-CoA + histone <=> CoA + acetylhistone (involved in chromatin remodeling and DNA repair); Homo sapiens, Saccharomyces cerevisiae, Homo sapiens GCN5 [Hasan 2002]
- acetyl-CoA + histone H -> CoA + acetylhistone H (histone acetyltransferase AtGCN5 is required to regulate the floral meristem activity through the WUS/AG pathway); Arabidopsis thaliana [Bertrand 2003]
- acetyl-CoA + histone H2A -> CoA + acetylhistone H2A (acetylation at Lys5 by Tip60); Homo sapiens [Achour 2009]
- acetyl-CoA + histone H3 -> CoA + acetyl-histone H3; Toxoplasma gondii, Toxoplasma gondii ATCC 50611 [Stilger 2013]
- acetyl-CoA + histone H3 -> CoA + acetylhistone H3; Gallus gallus, Homo sapiens, Mus musculus, Tetrahymena sp., Tetrahymena sp. GCN5, Human immunodeficiency virus 1, Toxoplasma gondii [Barman 2008, Voss 2009, Katsumoto 2008, Berndsen 2008, Leemhuis 2008, Chen 2008, Kim 2009b, Yang 2014, Chen 2013, Wang 2014]
- acetyl-CoA + histone H3 -> CoA + acetylhistone H3 (CBP binds and acetylates histones at neural promoters, and regulates Corpus Callosum development. CBP binds to neuronal and glial promoters and globally promotes histone acetylation in the embryonic cortex, e.g. the beta-actin promoter, overview); Mus musculus [Wang 2010]
- acetyl-CoA + histone H3 -> CoA + acetylhistone H3 (H4R3 methylation, catalyzed by PRMT1, facilitates beta-globin transcription by regulating histone acetyltransferase binding, and histone H3 and H4 acetylation, overview); Mus musculus [Li 2010]
- acetyl-CoA + histone H3 -> CoA + acetylhistone H3 (Rtt109 association with distinct histone chaperones directs substrate selection between N-terminal lysines, H3K9, H3K23, and those within the histone fold domain, H3K56); Saccharomyces cerevisiae [Berndsen 2008]
- acetyl-CoA + histone H3 -> CoA + acetylhistone H3 (Rtt109 is specific for histone H3, acetylation at Lys9 and Lys56. RTT109 has functions in addition to maintaining genome stability); Saccharomyces cerevisiae [Fillingham 2008]
- acetyl-CoA + histone H3 -> CoA + acetylhistone H3 (acetylation at Lys18); Homo sapiens, Saccharomyces cerevisiae [Secci 2014]
- acetyl-CoA + histone H3 -> CoA + acetylhistone H3 (acetylation at Lys9); Gallus gallus, Arabidopsis thaliana [Kikuchi 2015, Hu 2015]
- acetyl-CoA + histone H3 -> CoA + acetylhistone H3 (acetylation of Lys14 by tGCN5 in the consensus sequence QTARKSTGGK14APRKLASK); Tetrahymena thermophila [Voloshchuk 2009]
- acetyl-CoA + histone H3 -> CoA + acetylhistone H3 (acetylation of Lys23); Homo sapiens [Simo-Riudalbas 2015]
- acetyl-CoA + histone H3 -> CoA + acetylhistone H3 (acetylation of Lys56); Saccharomyces cerevisiae, Saccharomyces cerevisiae BY4705, Candida albicans [Yang 2010, Lopes da Rosa 2010]
- acetyl-CoA + histone H3 -> CoA + acetylhistone H3 (acetylation of Lys9, Lys14, Lys18, Lys23, Lys27, Lys36, and Lys37); Drosophila melanogaster [Feller 2015]
- acetyl-CoA + histone H3 -> CoA + acetylhistone H3 (preferred substrate); Toxoplasma gondii, Toxoplasma gondii ME49 [Jeffers 2016a]
- acetyl-CoA + histone H3 <=> CoA + acetylhistone H3 (regulation, detailed overview. Acetylation and deacetylation events, in combination with other post-translational protein modifications, generate an NF-kappaB-signaling code and regulate NF-kappaB-dependent gene transcription in an inducer- and promoter-dependent manner, overview); Mammalia [Calao 2008]
- acetyl-CoA + histone H4 -> CoA + acetylhistone H4; Homo sapiens [Voss 2009, Berndsen 2008, Leemhuis 2008, Chen 2008, Chen 2013, Zheng 2013]
- acetyl-CoA + histone H4 -> CoA + acetylhistone H4 (H4R3 methylation, catalyzed by PRMT1, facilitates beta-globin transcription by regulating histone acetyltransferase binding, and histone H3 and H4 acetylation, overview); Mus musculus [Li 2010]
- acetyl-CoA + histone H4 -> CoA + acetylhistone H4 (HBO1 is an H4-specific histone acetylase, and is a coactivator of the DNA replication licensing factor Cdt1. HBO1 acetylase activity is essential for DNA licensing of replication origins, where it controls H4 acetylation at the origins. H4 acetylation at origins is cell-cycle regulated, with maximal activity at the G1/S transition); Homo sapiens [Miotto 2010]
- acetyl-CoA + histone H4 -> CoA + acetylhistone H4 (HBO1 regulates global histone H4 acetylation); Homo sapiens [Iizuka 2009]
- acetyl-CoA + histone H4 -> CoA + acetylhistone H4 (Hat1 is a primary enzyme for di-acetylating cytosolic histone H4 at Lys5 and Lys12 in the cytosol); Gallus gallus [Barman 2008]
- acetyl-CoA + histone H4 -> CoA + acetylhistone H4 (MSL-associated MOF acetylates nucleosomal histone H4 almost exclusively on Lys16, while NSL-associated MOF exhibits a relaxed specificity and also acetylates nucleosomal histone H4 on Lys5 and Lys8); Homo sapiens [Cai 2009]
- acetyl-CoA + histone H4 -> CoA + acetylhistone H4 (MYST1 specificity to Lys16 of histone H4 is not absolute, because in experiments in vitro the protein is also able to acetylate histones H3 and H2A, whereas in vivo only modification of histone H4 is specific. Acetylation at Lys16 by MYST1 is essential for chromatin remodeling and is used for regulation of gene expression in eukaryotes. The nucleosome is a disc-shaped octamer consisting of two heterotetramers formed by histones H3/H4 and histones H2A and H2B. All human autosomes are susceptible to histone H4 acetylation by Lys16 residue and acetyltransferase MYST1); Homo sapiens [Dmitriev 2008]
- acetyl-CoA + histone H4 -> CoA + acetylhistone H4 (Mof is required for sex chromosome dosage compensation acting in the MSL complex, which also contains Msl1-3, Mle, and RNA, to acetylate H4K16 and to increase gene transcription from the single male X chromosome); Drosophila melanogaster [Voss 2009]
- acetyl-CoA + histone H4 -> CoA + acetylhistone H4 (Mof is solely responsible for H4K16 acetylation in mouse blastocysts. Tip60 plays essential roles in cell cycle progression in vitro); Mus musculus [Voss 2009]
- acetyl-CoA + histone H4 -> CoA + acetylhistone H4 (RmtA is specific for histone H4 with Arg3 as the methylation site. Methylation of histone H4 by recombinant RmtA affects the acetylation by p300/CBP, supporting aninterrelation of histone methylation and acetylation in transcriptional regulation. Important role of the enzyme for chromatin modulating activity); Aspergillus nidulans [Trojer 2004]
- acetyl-CoA + histone H4 -> CoA + acetylhistone H4 (acetylation at Lys14); Gallus gallus, Arabidopsis thaliana [Kikuchi 2015, Hu 2015]
- acetyl-CoA + histone H4 -> CoA + acetylhistone H4 (acetylation at Lys16 by MYST1 is essential for chromatin remodeling and is used for regulation of gene expression in eukaryotes. The nucleosome is a disc-shaped octamer consisting of two heterotetramers formed by histones H3/H4 and histones H2A and H2B); Drosophila melanogaster [Dmitriev 2008]
- acetyl-CoA + histone H4 -> CoA + acetylhistone H4 (acetylation of Lys16); Homo sapiens [Wapenaar 2015, Fuellgrabe 2013]
- acetyl-CoA + histone H4 -> CoA + acetylhistone H4 (acetylation of Lys5, Lys8, Lys12, and Lys16); Drosophila melanogaster [Feller 2015]
- acetyl-CoA + histone H4 -> CoA + acetylhistone H4 (acetylation of histone H4 by NuA4 is required for the cellular resistance to spindle stress. The NuA4 histone acetyltransferase subunit Yaf9, is required for the cellular response to spindle stress in yeast); Saccharomyces cerevisiae [Le Masson 2003]
- acetyl-CoA + histone H4 -> CoA + acetylhistone H4 (both Lys12 and Lys5 of soluble, non-chromatin-bound histone H4 are in vivo targets of acetylation for the yeast HAT-B enzyme. Lys12/Lys5-acetylated histone H4 is bound to the HAT-B complex in the soluble cell fraction. Exchange of Lys for Arg at position 12 of histone H4 do not interfere with histone H4 association with the complex, but prevented acetylation on Lys5 by the HAT-B enzyme, in vivo as well as in vitro); Saccharomyces cerevisiae [Poveda 2008]
- acetyl-CoA + histone H4 -> CoA + acetylhistone H4 (exclusively acetylates of Lys16 of histone H4, the enzyme is required for bulk of H4 lysine 16 acetylation in vivo, role of SAS complex in antagonizing the speading of Sir proteins at silent loci in Saccharomyces cerevisiae); Saccharomyces cerevisiae [Shia 2005]
- acetyl-CoA + histone H4 -> CoA + acetylhistone H4 (specific acetylation of Lys16, reversible acetylation of histones play an important role in regulation of chromatin structure and function. HMOF has a role in DNA damage responseduring cell cycle progression); Homo sapiens [Taipale 2005]
- acetyl-CoA + histone H4 -> CoA + acetylhistone H4 (the level of HAT-B-dependent acK12H4 may be very low under normal growth condition); Saccharomyces cerevisiae [Poveda 2004]
- acetyl-CoA + histone; comment, then products: involved in dynamic equilibrium of core histone acetylation CoA + acetylhistone; Physarum polycephalum [Lopez-Rodas 1992]
- acetyl-CoA + N-terminal L-lysyl-[beta-catenin] => CoA + H+ + N-terminal Nalpha-acetyl-lysyl-[beta-catenin]; Homo sapiens [Vo 2020]
- acetyl-CoA + N-terminal L-lysyl-[Hsp70] => CoA + H+ + N-terminal Nalpha-acetyl-L-lysyl-[Hsp70]; Homo sapiens [Vo 2020]
- acetyl-CoA + p50 protein -> CoA + acetyl-p50 protein (acetylation of p50 by p300 independent of shear stress); Homo sapiens [Chen 2008]
- acetyl-CoA + p53 -> CoA + acetyl-p53 (p53 protein-acetylation of the Lys120 residue); Homo sapiens [Dmitriev 2008]
- acetyl-CoA + p65 protein -> CoA + acetyl-p65 protein (acetylation of p65 by p300 during translocation into the nuclei in response to shear stress); Homo sapiens [Chen 2008]
- additional information; comment, then products: androgen Src kinase and PKCd kinase are involved in the regulation of p300 HAT activity via bombesin, overview (not stated); Homo sapiens [Gong 2006]
- additional information; comment, then products: enzyme GCN5b interacts with AP2-domain proteins, apicomplexan plant-like transcription factors, as well as a core complex that includes the co-activator ADA2-A, TFIID subunits, LEO1 polymerase-associated factor (Paf1) subunit, and RRM proteins (not stated); Toxoplasma gondii [Wang 2014]
- androgen receptor + acetyl-CoA; comment, then products: receptor signaling in prostate cancer cells is augmented by the androgen receptor coactivator p300, which transactivates and acetylates the androgen receptor in the presence of 100 nM dihydrotestosterone, involvement of p300 in neuropeptide activation of androgen receptor signaling, overview acetylated androgen receptor + CoA; Homo sapiens [Gong 2006]
- ATM kinase + acetyl-CoA -> acetylated ATM kinase + CoA (ATM protein kinase regulates the cells response to DNA damage through the phosphorylation of proteins involved in cell-cycle checkpoints and DNA repair, suppression of Tip60 blocks the activation of ATMs kinase activity, ATM autophosphorylation e.g. at Ser1981, and prevents the ATM-dependent phosphorylation of p53 and chk2, inactivation of Tip60 sensitizes cells to ionizing radiation, overview); Homo sapiens [Sun 2005]
- histone + acetyl-CoA -> acetyl-histone + CoA; Saccharomyces cerevisiae, Homo sapiens [Berndsen 2007, Karanam 2006, Mantelingu 2007]
- histone + acetyl-CoA -> acetyl-histone + CoA (histone acetylation is an important posttranslational modification correlated with gene activation, the HAC1 is involved in the regulation of flowering time via repression of flowering locus C, the enzyme participates in many physiological processes, including proliferation, differentiation, and apoptosis); Arabidopsis thaliana [Deng 2007]
- histone + acetyl-CoA -> acetyl-histone + CoA (key enzyme in post-translational modification of histones associated with transcriptionally active genes); Saccharomyces cerevisiae [Barrios 2007]
- histone + acetyl-CoA -> acetyl-histone + CoA (phosphorylation of p300 at Ser1834 by the kinase Akt is essential for its histone acetyltransferase and transcriptional activity); Homo sapiens [Huang 2005]
- histone H3 + acetyl-CoA -> acetyl-histone H3 + CoA; Homo sapiens, Saccharomyces cerevisiae [Mai 2006, Hilton 2005, Guidez 2005]
- histone H3 + acetyl-CoA -> acetyl-histone H3 + CoA (acetylation of Lys9, and Lys14); Homo sapiens, Drosophila melanogaster [Stimson 2005, Ciurciu 2006]
- histone H3 + acetyl-CoA -> acetyl-histone H3 + CoA (regulation); Rattus norvegicus [Bardag-Gorce 2007]
- histone H3 + acetyl-CoA -> acetyl-histone H3 + CoA (the enzyme is involved in ethanol-induced acetylation of histone H3 in hepatocytes, potential mechanism for gene expression activation by the enzyme, overview); Rattus norvegicus [Park 2005]
- histone H4 + acetyl-CoA -> acetyl-histone H4 + CoA; Mus musculus, Schizosaccharomyces pombe, Homo sapiens [Toleman 2006, Benson 2007, Stimson 2005]
- histone H4 + acetyl-CoA -> acetyl-histone H4 + CoA (acetylation of Lys5, Lys8, and Lys12, Gcn5 and transcriptional adaptor Ada2a are involved in nucleosomal histone H4 acetylation); Drosophila melanogaster [Ciurciu 2006]
- piccoloNuA4 peptide + acetyl-CoA -> acetyl-piccoloNuA4 peptide + CoA (the peptide is part of the physiologic enzme complex, overview); Saccharomyces cerevisiae [Berndsen 2007]
- promyelotic leukemia zinc finger gene + acetyl-CoA -> acetylated promyelotic leukemia zinc finger gene + CoA; Homo sapiens [Guidez 2005]
- Saccharomyces cerevisiae NuA4 targets histone and nonhistone proteins ? additional information; comment, then products: NuA4 targets histone and nonhistone proteins; Saccharomyces cerevisiae BY4741 [Dacquay 2017]

Substrates and products:
- Gcn5 and PCAF protein are transcription cofactors; Homo sapiens, Saccharomyces cerevisiae, Homo sapiens GCN5, Drosophila melanogaster, Mus musculus, Arabidopsis thaliana [Berger 1999, Tanner 2000a, Lau 2000, Tanner 2000b, Langer 2001, Hasan 2002]
- Gcn5 and p300 appear to be constituitive HATs that do not require helper proteins to exhibit full catalytic activity. Esa1 and Rtt109 represent low-activity HATs that are stimulated by regulatory helper proteins, Yng2-Epl1 and Vps75/Asf1, respectively. p300/CBP exhibits the broadest protein specificity, p300 prefers histone acetylation sites with a positive charge in the -3 or +4 position. Ability of some HATs to utilize longer chain acyl-CoA, i.e. propionyl-CoA; Saccharomyces cerevisiae [Berndsen 2008]
- Gcn5 appears to be constituitive HAT that does not require helper proteins to exhibit full catalytic activity; Tetrahymena sp., Tetrahymena sp. GCN5 [Berndsen 2008]
- Gcn5 is a coactivator of transcription; Drosophila melanogaster, Mus musculus, Homo sapiens, Saccharomyces cerevisiae, Arabidopsis thaliana, Homo sapiens GCN5 [Hasan 2002]
- Glu187 and Glu276 could act as the general catalytic base and together with Asp277 have a cumulative effect on deprotonation of the ?-amino group of substrate Lys12 of the histone H4 peptide, which could be mediated by water molecules; Homo sapiens [Wu 2012]
- HBO1 exerts significant acetyltransferase activity on proteins such as ORC2, MCM2, CDC6, and Geminin in in vitro assays; Homo sapiens, Mus musculus [Lan 2020]
- HBO1 interacts both with transcriptional activator proteins and with MCM2 and ORC1; Homo sapiens [Miotto 2008]
- HeLa nucleosome or core histones are no substrate for recombinant SAS complex; Saccharomyces cerevisiae [Sutton 2003]
- MYST1 specificity to Lys16 of histone H4 is not absolute, because in experiments in vitro the protein is also able to acetylate histones H3 and H2A, whereas in vivo only modification of histone H4 is specific; Homo sapiens [Dmitriev 2008]
- Nut1 is a mediator of RNA polymerase II transcription subunit 5, that also has histone acetylase activity; Saccharomyces cerevisiae, Saccharomyces cerevisiae ATCC 204508 [Fiorentino 2018]
- Rtt109 has a low catalytic efficiency in isolation, but it is much more active when associated with the histone chaperones Asf1 and Vps75. The two chaperones also determine substrate specificity, with the preferred substrate being H3K56 when Rtt109 is associated with Asf1, whereas H3K9 and H3K23 are acetylated when in complex with Vps75; Saccharomyces cerevisiae, Saccharomyces cerevisiae ATCC 204508 [Fiorentino 2018]
- TgGCN5b performs autoacetylation. Proteome-wide acetylome analyses of Toxoplasma tachyzoites identifies seven acetylated lysines on TgGCN5b, i.e. K811, K857, K941, K989, K997, K1002, and K1027; Toxoplasma gondii [Jeffers 2016b]
- Tip60 preferentially catalyzes acetylation of histone H4; Homo sapiens [Fiorentino 2018]
- assembly of the enzyme into male-specific lethal, MSL, or non-specific lethal, NSL, complexes controls its substrate specificity. Although MSL-associated enzyme acetylates nucleosomal histone H4 almost exclusively on lysine 16, NSL-associated enzyme exhibits a relaxed specificity and also acetylates nucleosomal histone H4 on lysines 5 and 8; Homo sapiens [Cai 2009]
- diaminodipropylamine and 1,3-propanediamine are no substrates; Rattus norvegicus [Libby 1980]
- for acetylation activity of Sas2, Sas4 is absolutely required, while Sas5 stimulate; Saccharomyces cerevisiae [Sutton 2003]
- high-resolution mass spectrometry investigations identifies 1750 proteins as substrates of the posttranslational modification of acetylation, overview; Saccharomyces cerevisiae, Saccharomyces cerevisiae ATCC 204508 [Fiorentino 2018]
- high-resolution mass spectrometry investigations identifies 1750 proteins as substrates of the posttranslational modification of acetylation, overview. Both human Gcn5 and PCAF have H3 and H2B as main substrates, showing the highest in vitro affinity for H3K14; Homo sapiens [Fiorentino 2018]
- high-resolution mass spectrometry investigations identifies 1750 proteins as substrates of the posttranslational modification of acetylation, overview. Hpa3 also acts as D-amino-acid N-acetyltransferase, EC 2.3.1.36; Saccharomyces cerevisiae, Saccharomyces cerevisiae ATCC 204508 [Fiorentino 2018]
- histone chaperone Vps75 acts as activiating subunit. The rate-determining step of the activated complex is the transfer of the acetyl group from acetyl-CoA to the acceptor lysine residue. Vps75 stimulates catalysis more than 250fold, not by contributing a catalytic base, but by stabilizing the catalytically active conformation of enzyme Rtt109; Saccharomyces cerevisiae [Kolonko 2010]
- in absence of acceptor substrate the enzyme performs autoacetylation, identification of 13 autoacetylation sites and mechanism, autoacetylation catalyzed by p300 HAT is about 1000-fold more efficient than p300/CREB-binding protein-associated factor-mediated acetylation of catalytically defective p300 HAT, overview; Homo sapiens [Karanam 2006]
- in the absence of histone acceptor, slow rates of enzyme autoacetylation and of CoA formation occur; Saccharomyces cerevisiae [Berndsen 2007]
- lysine acetyltransferase (KAT) activity of recombinant human ARD1/NAA10, overview. Arrest defective 1 (ARD1) is the only enzyme known so far to exhibit both N-terminal acetyltransferase (NAT) and N-terminal lysine acetyltransferase (KAT) activities. Only the monomeric rhARD1/NAA10 form, but not the oligomeric form, can acetylate lysine residues of substrate proteins. rhARD1/NAA10-mediated Hsp70 acetylation increased in a time-dependent manner; Homo sapiens [Vo 2020]

References:
[Libby 1980] Libby, P.R. Rat liver nuclear N-acetyltransferases: separation of two enzymes with both histone and spermidine acetyltransferase activity (1980), Arch. Biochem. Biophys., 203, 384-389.
[Lopez-Rodas 1992] Lopez-Rodas, G.; Brosch, G.; Golderer, G.; Lindner, H.; Grobner, P.; Loidl, P. Enzymes involved in the dynamic equilibrium of core histone acetylation of Physarum polycephalum (1992), FEBS Lett., 296, 82-86.
[Berger 1999] Berger, S.L. Gene activation by histone and factor acetyltransferases (1999), Curr. Opin. Cell Biol., 11, 336-341.
[Tanner 2000a] Tanner, K.G.; Langer, M.R.; Denu, J.M. Kinetic mechanism of human histone acetyltransferase P/CAF (2000), Biochemistry, 39, 11961-11969.
[Lau 2000] Lau, O.D.; Courtney, A.D.; Vassilev, A.; Marzilli, L.A.; Cotter, R.J.; Nakatani, Y.; Cole, P.A. P300/CBP-associated factor histone acetyltransferase processing of a peptide substrate. Kinetic analysis of the catalytic mechanism (2000), J. Biol. Chem., 275, 21953-21959.
[Tanner 2000b] Tanner, K.G.; Langer, M.R.; Kim, Y.; Denu, J.M. Kinetic mechanism of the histone acetyltransferase GCN5 from yeast (2000), J. Biol. Chem., 275, 22048-22055.
[Langer 2001] Langer, M.R.; Tanner, K.G.; Denu, J.M. Mutational analysis of conserved residues in the GCN5 family of histone acetyltransferases (2001), J. Biol. Chem., 276, 31321-31331.
[Hasan 2002] Hasan, S.; Hottiger, M.O. Histone acetyl transferases: a role in DNA repair and DNA replication (2002), J. Mol. Med., 80, 463-474.
[Sutton 2003] Sutton, A.; Shia, W.J.; Band, D.; Kaufman, P.D.; Osada, S.; Workman, J.L.; Sternglanz, R. Sas4 and Sas5 are required for the histone acetyltransferase activity of Sas2 in the SAS complex (2003), J. Biol. Chem., 278, 16887-16892.
[Trojer 2004] Trojer, P.; Dangl, M.; Bauer, I.; Graessle, S.; Loidl, P.; Brosch, G. Histone methyltransferases in Aspergillus nidulans: evidence for a novel enzyme with a unique substrate specificity (2004), Biochemistry, 43, 10834-10843.
[Bertrand 2003] Bertrand, C.; Bergounioux, C.; Domenichini, S.; Delarue, M.; Zhou, D.X. Arabidopsis histone acetyltransferase AtGCN5 regulates the floral meristem activity through the WUSCHEL/AGAMOUS pathway (2003), J. Biol. Chem., 278, 28246-28251.
[Poveda 2004] Poveda, A.; Pamblanco, M.; Tafrov, S.; Tordera, V.; Sternglanz, R.; Sendra, R. Hif1 is a component of yeast histone acetyltransferase B, a complex mainly localized in the nucleus (2004), J. Biol. Chem., 279, 16033-16043.
[Toleman 2004] Toleman, C.; Paterson, A.J.; Whisenhunt, T.R.; Kudlow, J.E. Characterization of the histone acetyltransferase (HAT) domain of a bifunctional protein with activable O-GlcNAcase and HAT activities (2004), J. Biol. Chem., 279, 53665-53673.
[Shia 2005] Shia, W.J.; Osada, S.; Florens, L.; Swanson, S.K.; Washburn, M.P.; Workman, J.L. Characterization of the yeast trimeric-SAS acetyltransferase complex (2005), J. Biol. Chem., 280, 11987-11994.
[Le Masson 2003] Le Masson, I.; Yu, D.Y.; Jensen, K.; Chevalier, A.; Courbeyrette, R.; Boulard, Y.; Smith, M.M.; Mann, C. Yaf9, a novel NuA4 histone acetyltransferase subunit, is required for the cellular response to spindle stress in yeast (2003), Mol. Cell. Biol., 23, 6086-6102.
[Taipale 2005] Taipale, M.; Rea, S.; Richter, K.; Vilar, A.; Lichter, P.; Imhof, A.; Akhtar, A. hMOF histone acetyltransferase is required for histone H4 lysine 16 acetylation in mammalian cells (2005), Mol. Cell. Biol., 25, 6798-6810.
[Park 2005] Park, P.H.; Lim, R.W.; Shukla, S.D. Involvement of histone acetyltransferase (HAT) in ethanol-induced acetylation of histone H3 in hepatocytes: potential mechanism for gene expression (2005), Am. J. Physiol. Gastrointest. Liver Physiol., 289, G1124-G1136.
[Berndsen 2007] Berndsen, C.E.; Albaugh, B.N.; Tan, S.; Denu, J.M. Catalytic mechanism of a MYST family histone acetyltransferase (2007), Biochemistry, 46, 623-629.
[Bardag-Gorce 2007] Bardag-Gorce, F.; French, B.A.; Joyce, M.; Baires, M.; Montgomery, R.O.; Li, J.; French, S. Histone acetyltransferase p300 modulates gene expression in an epigenetic manner at high blood alcohol levels (2007), Exp. Mol. Pathol., 82, 197-202.
[Toleman 2006] Toleman, C.A.; Paterson, A.J.; Kudlow, J.E. The histone acetyltransferase NCOAT contains a zinc finger-like motif involved in substrate recognition (2006), J. Biol. Chem., 281, 3918-3925.
[Karanam 2006] Karanam, B.; Jiang, L.; Wang, L.; Kelleher, N.L.; Cole, P.A. Kinetic and mass spectrometric analysis of p300 histone acetyltransferase domain autoacetylation (2006), J. Biol. Chem., 281, 40292-40301.
[Benson 2007] Benson, L.J.; Phillips, J.A.; Gu, Y.; Parthun, M.R.; Hoffman, C.S.; Annunziato, A.T. Properties of the type B histone acetyltransferase Hat1: H4 tail interaction, site preference, and involvement in DNA repair (2007), J. Biol. Chem., 282, 836-842.
[Mai 2006] Mai, A.; Rotili, D.; Tarantino, D.; Ornaghi, P.; Tosi, F.; Vicidomini, C.; Sbardella, G.; Nebbioso, A.; Miceli, M.; Altucci, L.; Filetici, P. Small-molecule inhibitors of histone acetyltransferase activity: identification and biological properties (2006), J. Med. Chem., 49, 6897-6907.
[Mantelingu 2007] Mantelingu, K.; Kishore, A.H.; Balasubramanyam, K.; Kumar, G.V.; Altaf, M.; Swamy, S.N.; Selvi, R.; Das, C.; Narayana, C.; Rangappa, K.S.; Kundu, T.K. Activation of p300 histone acetyltransferase by small molecules altering enzyme structure: probed by surface-enhanced Raman spectroscopy (2007), J. Phys. Chem. B, 111, 4527-4534.
[Barrios 2007] Barrios, A.; Selleck, W.; Hnatkovich, B.; Kramer, R.; Sermwittayawong, D.; Tan, S. Expression and purification of recombinant yeast Ada2/Ada3/Gcn5 and Piccolo NuA4 histone acetyltransferase complexes (2007), Methods, 41, 271-277.
[Stimson 2005] Stimson, L.; Rowlands, M.G.; Newbatt, Y.M.; Smith, N.F.; Raynaud, F.I.; Rogers, P.; Bavetsias, V.; Gorsuch, S.; Jarman, M.; Bannister, A.; Kouzarides, T.; McDonald, E.; Workman, P.; Aherne, G.W. Isothiazolones as inhibitors of PCAF and p300 histone acetyltransferase activity (2005), Mol. Cancer Ther., 4, 1521-1532.
[Hilton 2005] Hilton, T.L.; Li, Y.; Dunphy, E.L.; Wang, E.H. TAF1 histone acetyltransferase activity in Sp1 activation of the cyclin D1 promoter (2005), Mol. Cell. Biol., 25, 4321-4332.
[Guidez 2005] Guidez, F.; Howell, L.; Isalan, M.; Cebrat, M.; Alani, R.M.; Ivins, S.; Hormaeche, I.; McConnell, M.J.; Pierce, S.; Cole, P.A.; Licht, J.; Zelent, A. Histone acetyltransferase activity of p300 is required for transcriptional repression by the promyelocytic leukemia zinc finger protein (2005), Mol. Cell. Biol., 25, 5552-5566.
[Huang 2005] Huang, W.C.; Chen, C.C. Akt phosphorylation of p300 at Ser-1834 is essential for its histone acetyltransferase and transcriptional activity (2005), Mol. Cell. Biol., 25, 6592-6602.
[Ciurciu 2006] Ciurciu, A.; Komonyi, O.; Pankotai, T.; Boros, I.M. The Drosophila histone acetyltransferase Gcn5 and transcriptional adaptor Ada2a are involved in nucleosomal histone H4 acetylation (2006), Mol. Cell. Biol., 26, 9413-9423.
[Gong 2006] Gong, J.; Zhu, J.; Goodman, O.B.; Pestell, R.G.; Schlegel, P.N.; Nanus, D.M.; Shen, R. Activation of p300 histone acetyltransferase activity and acetylation of the androgen receptor by bombesin in prostate cancer cells (2006), Oncogene, 25, 2011-2021.
[Deng 2007] Deng, W.; Liu, C.; Pei, Y.; Deng, X.; Niu, L.; Cao, X. Involvement of the histone acetyltransferase AtHAC1 in the regulation of flowering time via repression of flowering locus C in Arabidopsis (2007), Plant Physiol., 143, 1660-1668.
[Sun 2005] Sun, Y.; Jiang, X.; Chen, S.; Fernandes, N.; Price, B.D. A role for the Tip60 histone acetyltransferase in the acetylation and activation of ATM (2005), Proc. Natl. Acad. Sci. USA, 102, 13182-13187.
[Barman 2008] Barman, H.K.; Takami, Y.; Nishijima, H.; Shibahara, K.; Sanematsu, F.; Nakayama, T. Histone acetyltransferase-1 regulates integrity of cytosolic histone H3-H4 containing complex (2008), Biochem. Biophys. Res. Commun., 373, 624-630.
[Achour 2009] Achour, M.; Fuhrmann, G.; Alhosin, M.; Ronde, P.; Chataigneau, T.; Mousli, M.; Schini-Kerth, V.B.; Bronner, C. UHRF1 recruits the histone acetyltransferase Tip60 and controls its expression and activity (2009), Biochem. Biophys. Res. Commun., 390, 523-528.
[Dmitriev 2008] Dmitriev, R.I.; Shakhparonov, M.I.; Pestov, N.B. Structure and function of MYST1 histone acetyltransferase in the interactome of animal cells (2008), Biochemistry (Moscow), 73, 839-852.
[Voss 2009] Voss, A.K.; Thomas, T. MYST family histone acetyltransferases take center stage in stem cells and development (2009), Bioessays, 31, 1050-1061.
[Voloshchuk 2009] Voloshchuk, N.; Zhu, A.Y.; Snydacker, D.; Montclare, J.K. Positional effects of monofluorinated phenylalanines on histone acetyltransferase stability and activity (2009), Bioorg. Med. Chem. Lett., 19, 5449-5451.
[Li 2010] Li, X.; Hu, X.; Patel, B.; Zhou, Z.; Liang, S.; Ybarra, R.; Qiu, Y.; Felsenfeld, G.; Bungert, J.; Huang, S. H4R3 methylation facilitates beta-globin transcription by regulating histone acetyltransferase binding and H3 acetylation (2010), Blood, 115, 2028-2037.
[Katsumoto 2008] Katsumoto, T.; Yoshida, N.; Kitabayashi, I. Roles of the histone acetyltransferase monocytic leukemia zinc finger protein in normal and malignant hematopoiesis (2008), Cancer Sci., 99, 1523-1527.
[Berndsen 2008] Berndsen, C.E.; Denu, J.M. Catalysis and substrate selection by histone/protein lysine acetyltransferases (2008), Curr. Opin. Struct. Biol., 18, 682-689.
[Wang 2010] Wang, J.; Weaver, I.; Gauthier-Fisher, A.; Wang, H.; He, L.; Yeomans, J.; Wondisford, F.; Kaplan, D.; Miller, F. CBP histone acetyltransferase activity regulates embryonic neural differentiation in the normal and Rubinstein-Taybi syndrome brain (2010), Dev. Cell, 18, 114-125.
[Yang 2010] Yang, J.H.; Freudenreich, C.H. The Rtt109 histone acetyltransferase facilitates error-free replication to prevent CAG/CTG repeat contractions (2010), DNA Repair, 9, 414-420.
[Poveda 2008] Poveda, A.; Sendra, R. Site specificity of yeast histone acetyltransferase B complex in vivo (2008), FEBS J., 275, 2122-2136.
[Leemhuis 2008] Leemhuis, H.; Nightingale, K.P.; Hollfelder, F. Directed evolution of a histone acetyltransferase - enhancing thermostability, whilst maintaining catalytic activity and substrate specificity (2008), FEBS J., 275, 5635-5647.
[Iizuka 2009] Iizuka, M.; Takahashi, Y.; Mizzen, C.A.; Cook, R.G.; Fujita, M.; Allis, C.D.; Frierson, H.F.; Fukusato, T.; Smith, M.M. Histone acetyltransferase Hbo1: catalytic activity, cellular abundance, and links to primary cancers (2009), Gene, 436, 108-114.
[Miotto 2008] Miotto, B.; Struhl, K. HBO1 histone acetylase is a coactivator of the replication licensing factor Cdt1 (2008), Genes Dev., 22, 2633-2638.
[Chen 2008] Chen, W.; Bacanamwo, M.; Harrison, D.G. Activation of p300 histone acetyltransferase activity is an early endothelial response to laminar shear stress and is essential for stimulation of endothelial nitric-oxide synthase mRNA transcription (2008), J. Biol. Chem., 283, 16293-16298.
[Cai 2009] Cai, Y.; Jin, J.; Swanson, S.K.; Cole, M.D.; Choi, S.H.; Florens, L.; Washburn, M.P.; Conaway, J.W.; Conaway, R.C. Subunit composition and substrate specificity of a MOF-containing histone acetyltransferase distinct from the male-specific lethal (MSL) complex (2009), J. Biol. Chem., 285, 4268-4272.
[Fillingham 2008] Fillingham, J.; Recht, J.; Silva, A.C.; Suter, B.; Emili, A.; Stagljar, I.; Krogan, N.J.; Allis, C.D.; Keogh, M.C.; Greenblatt, J.F. Chaperone control of the activity and specificity of the histone H3 acetyltransferase Rtt109 (2008), Mol. Cell. Biol., 28, 4342-4353.
[Miotto 2010] Miotto, B.; Struhl, K. HBO1 histone acetylase activity is essential for DNA replication licensing and inhibited by geminin (2010), Mol. Cell, 37, 57-66.
[Kim 2009b] Kim, M.K.; Shin, J.M.; Eun, H.C.; Chung, J.H. The role of p300 histone acetyltransferase in UV-induced histone modifications and MMP-1 gene transcription (2009), PLoS ONE, 4, e4864.
[Lopes da Rosa 2010] Lopes da Rosa, J.; Boyartchuk, V.L.; Zhu, L.J.; Kaufman, P.D. Histone acetyltransferase Rtt109 is required for Candida albicans pathogenesis (2010), Proc. Natl. Acad. Sci. USA, 107, 1594-1599.
[Calao 2008] Calao, M.; Burny, A.; Quivy, V.; Dekoninck, A.; Van Lint, C. A pervasive role of histone acetyltransferases and deacetylases in an NF-kappaB-signaling code (2008), Trends Biochem. Sci., 33, 339-349.
[Kolonko 2010] Kolonko, E.M.; Albaugh, B.N.; Lindner, S.E.; Chen, Y.; Satyshur, K.A.; Arnold, K.M.; Kaufman, P.D.; Keck, J.L.; Denu, J.M. Catalytic activation of histone acetyltransferase Rtt109 by a histone chaperone (2010), Proc. Natl. Acad. Sci. USA, 107, 20275-20280.
[Wu 2012] Wu, H.; Moshkina, N.; Min, J.; Zeng, H.; Joshua, J.; Zhou, M.M.; Plotnikov, A.N. Structural basis for substrate specificity and catalysis of human histone acetyltransferase 1 (2012), Proc. Natl. Acad. Sci. USA, 109, 8925-8930.
[Jeffers 2016a] Jeffers, V.; Gao, H.; Checkley, L.A.; Liu, Y.; Ferdig, M.T.; Sullivan, W.J. Garcinol inhibits GCN5-mediated lysine acetyltransferase activity and prevents replication of the parasite Toxoplasma gondii (2016), Antimicrob. Agents Chemother., 60, 2164-2170.
[Kikuchi 2015] Kikuchi, H.; Nakayama, M.; Kuribayashi, F.; Mimuro, H.; Imajoh-Ohmi, S.; Nishitoh, H.; Nakayama, T. Histone acetyltransferase PCAF is involved in transactivation of Bcl-6 and Pax5 genes in immature B cells (2015), Biochem. Biophys. Res. Commun., 467, 509-513.
[Secci 2014] Secci, D.; Carradori, S.; Bizzarri, B.; Bolasco, A.; Ballario, P.; Patramani, Z.; Fragapane, P.; Vernarecci, S.; Canzonetta, C.; Filetici, P. Synthesis of a novel series of thiazole-based histone acetyltransferase inhibitors (2014), Bioorg. Med. Chem., 22, 1680-1689.
[Simo-Riudalbas 2015] Simo-Riudalbas, L.; Perez-Salvia, M.; Setien, F.; Villanueva, A.; Moutinho, C.; Martinez-Cardus, A.; Moran, S.; Berdasco, M.; Gomez, A.; Vidal, E.; Soler, M.; Heyn, H.; Vaquero, A.; de la Torre, C.; Barcelo-Batllori, S.; Vidal, A.; Roz, L.; Pastorino, U.; Szakszon, K.; Borck, G.; Moura, C.S.; Carneiro, F.; Zondervan, I.; Savola, S.; Iwakawa, R.; Kohno, T.; Yokota, J.; Esteller, M. KAT6B is a tumor suppressor histone H3 lysine 23 acetyltransferase undergoing genomic loss in small cell lung cancer (2015), Cancer Res., 75, 3936-3945.
[Yang 2014] Yang, C.; Ngo, L.; Zheng, Y.G. Rational design of substrate-based multivalent inhibitors of the histone acetyltransferase Tip60 (2014), ChemMedChem, 9, 537-541.
[Wapenaar 2015] Wapenaar, H.; van der Wouden, P.E.; Groves, M.R.; Rotili, D.; Mai, A.; Dekker, F.J. Enzyme kinetics and inhibition of histone acetyltransferase KAT8 (2015), Eur. J. Med. Chem., 105, 289-296.
[Chen 2013] Chen, L.; Wei, T.; Si, X.; Wang, Q.; Li, Y.; Leng, Y.; Deng, A.; Chen, J.; Wang, G.; Zhu, S.; Kang, J. Lysine acetyltransferase GCN5 potentiates the growth of non-small cell lung cancer via promotion of E2F1, cyclin D1, and cyclin E1 expression (2013), J. Biol. Chem., 288, 14510-14521.
[Stilger 2013] Stilger, K.L.; Sullivan, W.J. Elongator protein 3 (Elp3) lysine acetyltransferase is a tail-anchored mitochondrial protein in Toxoplasma gondii (2013), J. Biol. Chem., 288, 25318-25329.
[Zheng 2013] Zheng, X.; Gai, X.; Ding, F.; Lu, Z.; Tu, K.; Yao, Y.; Liu, Q. Histone acetyltransferase PCAF up-regulated cell apoptosis in hepatocellular carcinoma via acetylating histone H4 and inactivating AKT signaling (2013), Mol. Cancer, 12, 96.
[Feller 2015] Feller, C.; Forne, I.; Imhof, A.; Becker, P.B. Global and specific responses of the histone acetylome to systematic perturbation (2015), Mol. Cell, 57, 559-571.
[Fuellgrabe 2013] Fuellgrabe, J.; Lynch-Day, M.A.; Heldring, N.; Li, W.; Struijk, R.B.; Ma, Q.; Hermanson, O.; Rosenfeld, M.G.; Klionsky, D.J.; Joseph, B. The histone H4 lysine 16 acetyltransferase hMOF regulates the outcome of autophagy (2013), Nature, 500, 468-471.
[Hu 2015] Hu, Z.; Song, N.; Zheng, M.; Liu, X.; Liu, Z.; Xing, J.; Ma, J.; Guo, W.; Yao, Y.; Peng, H.; Xin, M.; Zhou, D.X.; Ni, Z.; Sun, Q. Histone acetyltransferase GCN5 is essential for heat stress-responsive gene activation and thermotolerance in Arabidopsis (2015), Plant J., 84, 1178-1191.
[Wang 2014] Wang, J.; Dixon, S.E.; Ting, L.M.; Liu, T.K.; Jeffers, V.; Croken, M.M.; Calloway, M.; Cannella, D.; Hakimi, M.A.; Kim, K.; Sullivan, W.J. Lysine acetyltransferase GCN5b interacts with AP2 factors and is required for Toxoplasma gondii proliferation (2014), PLoS Pathog., 10, e1003830.
[Jeffers 2016b] Jeffers, V.; Gao, H.; Checkley, L.A.; Liu, Y.; Ferdig, M.T.; Sullivan, W.J. Garcinol inhibits GCN5-mediated lysine acetyltransferase activity and prevents replication of the parasite Toxoplasma gondii (2016), Antimicrob. Agents Chemother., 60, 2164-2170 .
[Lan 2020] Lan, R.; Wang, Q. Deciphering structure, function and mechanism of lysine acetyltransferase HBO1 in protein acetylation, transcription regulation, DNA replication and its oncogenic properties in cancer (2020), Cell. Mol. Life Sci., 77, 637-649 .
[Fiorentino 2018] Fiorentino, F.; Mai, A.; Rotili, D. Lysine acetyltransferase inhibitors structure-activity relationships and potential therapeutic implications (2018), Future Med. Chem., 10, 1067-1091 .
[Dacquay 2017] Dacquay, L.; Flint, A.; Butcher, J.; Salem, D.; Kennedy, M.; Kaern, M.; Stintzi, A.; Baetz, K. NuA4 lysine acetyltransferase complex contributes to phospholipid homeostasis in Saccharomyces cerevisiae (2017), G3 (Bethesda), 7, 1799-1809 .
[Vo 2020] Vo, T.T.L.; Park, J.H.; Lee, E.J.; Nguyen, Y.T.K.; Han, B.W.; Nguyen, H.T.T.; Mun, K.C.; Ha, E.; Kwon, T.K.; Kim, K.W.; Jeong, C.H.; Seo, J.H. Characterization of lysine acetyltransferase activity of recombinant human ARD1/NAA10 (2020), Molecules, 25, 588 .